Automatic matches of the figure's words to Homo sapiens gene names (unchecked): SMAD6, SMAD7, TAB1, SMAD2, SMAD3, SMAD1, SMAD5, SMAD4, MSC

Caption: Introduction of pathways related to bone regeneration, like BMP/TGF-βsignaling pathway. (A) Binding of BMP leads to the phosphorylation of Smad1, Smad5, or Smad8. The binding of TGF-β leads to the phosphorylation of Smad2 or Smad3. They form a complex with Smad4, which then moves the nucleus to control gene expression and enable the transformation of mature osteoblasts. They can also activate non-smad-dependent pathways, including PI3K/AKT, TAK1, and MAPK signaling pathways, which are cascades of signaling events
Paper: Application of dental pulp stem cells for bone regeneration. Ye Liu, et al. Front Med (Lausanne). 2024;11(NA). PMC10938947, F4
Pathway figure: Introduction of pathways related to bone regeneration, like BMP/TGFBsignaling pathway
